Curated chemical-gene interactions, Comparative Toxicogenomics Database
Organism: Rattus norvegicus

Effects on cell and tissue processes:
- [decamethrin co-treated with the compound] results in decreased dopamine biosynthetic process, in Serum (PMID 30884102)
- the compound results in decreased dopamine biosynthetic process, in Serum (PMID 30884102)
- [decamethrin co-treated with the compound] results in increased norepinephrine biosynthetic process, in Serum (PMID 30884102)
- [decamethrin co-treated with the compound] results in increased serotonin biosynthetic process, in Serum (PMID 30884102)

Compound: N,N-diethylphenylacetamide (MeSH C044250)
